A compound

## Properties
* Formula: C21H22O11
* Exact mass: 450.1162
* Mol weight: 450.39

## Reactions
* Eriodictyol chalcone + UDP-glucose <=> this compound + UDP (R08007, EC 2.4.1.286)
* this compound + Oxygen <=> Bracteatin 6-O-glucoside + H2O (R08009, EC 1.21.3.6)
* 2 this compound + Oxygen <=> 2 Aureusidin 6-O-glucoside + 2 H2O (R08010, EC 1.21.3.6)

## Pathways
* Flavonoid biosynthesis (map00941)
* Biosynthesis of secondary metabolites (map01110)

## Classification
* Lipids > PK  Polyketides > PK12 Flavonoids > PK1212 Chalcones and dihydrochalcones
* Phytochemical compounds > Flavonoids > Flavonoids > Chalcones
* Glycosides > O-glycosides > Chalcone glycosides

Name of this compound: 2',3,4,4',6'-Peptahydroxychalcone 4'-O-glucoside
KEGG compound C16408
Also called: PHC 4'-O-glucoside; 2',3,4,4',6'-Pentahydroxychalcone 4'-O-beta-D-glucoside

## Cross-references
* PubChem: 47205706
* ChEBI: 66904
* LIPIDMAPS: LMPK12120267
* KNApSAcK: C00007915
* J-GLOBAL: J1.863.019B
